ISCA2-IBA57 mitochondrial iron-sulfur protein assembly complex
Type: complex
Organism: Homo sapiens
Identifier: SIGNOR-C639
Members: ISCA2, IBA57

Curated causal relations that act on it:
- IBA57 (Iron-sulfur cluster assembly factor IBA57, mitochondrial) is a component of ISCA2-IBA57 mitochondrial iron-sulfur protein assembly complex (complex).
  Evidence (PMID 31831856): In mitochondria, a complex protein machinery is devoted to the maturation of iron-sulfur cluster proteins. Structural information on the last steps of the machinery, which involve ISCA1, ISCA2 and IBA57 proteins, needs to be acquired in order to define how these proteins cooperate each other. We report here the use of an integrative approach, utilizing information from small-angle X-ray scattering (SAXS) and bioinformatics-driven docking prediction, to determine a low-resolution structural model of the human mitochondrial [2Fe-2S]2+ ISCA2-IBA57 complex.
- ISCA2 (Iron-sulfur cluster assembly 2 homolog, mitochondrial) is a component of ISCA2-IBA57 mitochondrial iron-sulfur protein assembly complex (complex).
  Evidence (PMID 31831856): In mitochondria, a complex protein machinery is devoted to the maturation of iron-sulfur cluster proteins. Structural information on the last steps of the machinery, which involve ISCA1, ISCA2 and IBA57 proteins, needs to be acquired in order to define how these proteins cooperate each other. We report here the use of an integrative approach, utilizing information from small-angle X-ray scattering (SAXS) and bioinformatics-driven docking prediction, to determine a low-resolution structural model of the human mitochondrial [2Fe-2S]2+ ISCA2-IBA57 complex.